Pathway: L-homocysteine biosynthesis
Organism: Methylorubrum extorquens (strain CM4 / NCIMB 13688) (Methylobacterium extorquens)

Class: Amino-acid biosynthesis

Sub-pathway: L-homocysteine from S-adenosyl-L-homocysteine
Step 1 of 1: Adenosylhomocysteinase, gene ahcY (Mchl_4897), UniProt B7KSJ4, EC 3.13.2.1
  S-adenosyl-L-homocysteine + H2O = L-homocysteine + adenosine [RHEA:21708]
  Cofactors: NAD(+)
  Location: Cytoplasm
  Evidence for the pathway: by sequence model
